Pathway figure: Genetic (a) and biochemical (b) control of AOX respiration in plants
Paper: Alternative Oxidase: A Mitochondrial Respiratory Pathway to Maintain Metabolic and Signaling Homeostasis during Abiotic and Biotic Stress in Plants. Greg C. Vanlerberghe. Int J Mol Sci. 2013 Apr;14(4):6805-6847. PMC3645666, F2

Caption: Genetic (a) and biochemical (b) control of AOX respiration in plants. Genetic control of AOX gene expression likely involves both retrograde signals from the mitochondrion and other cellular signals related to growth, energy metabolism and stress. Biochemical control of the partitioning of electrons to AOX is, at least in part, the result of a feed-forward activation of AOX by upstream carbon (pyruvate) and redox (NAD(P)H) status.
